Regulator: MAPK14
Type: protein
Organism: Homo sapiens
Identifier: Q16539
Protein name: Mitogen-activated protein kinase 14

Targets:
1. MAPK14 up-regulates the activity of AKT (protein family) (indirect). PMID 12181443
2. MAPK14 up-regulates HIF1A (indirect). PMID 17003045
3. MAPK14 up-regulates M2_polarization (phenotype) (indirect). PMID 22933625
4. MAPK14 up-regulates the activity of MYOD1 (indirect). PMID 15466486
5. MAPK14 up-regulates PPARG (indirect). PMID 12589053
6. MAPK14 up-regulates Proliferation (phenotype) (indirect). PMID 15824134
7. MAPK14 down-regulates the activity of AKT (protein family) (indirect). PMID 20626350
8. MAPK14 down-regulates the activity of AKT2 (indirect). PMID 20626350
9. MAPK14 down-regulates EIF4EBP1 (indirect). PMID 11777913
10. MAPK14 down-regulates MAPK10 (indirect). PMID 20626350
11. MAPK14 down-regulates the activity of MEK1/2 (protein family) (indirect). PMID 12839928
12. MAPK14 up-regulates the activity of DUSP1 by binding. PMID 11062068
13. MAPK14 up-regulates the activity of ADAM17 by phosphorylation at Thr735. PMID 20188673
14. MAPK14 up-regulates the activity of AKT2 by phosphorylation at Ser474 (indirect). PMID 12181443
15. MAPK14 up-regulates ATF2 by phosphorylation at Thr69, Thr71. PMID 10085140, PMID 20068231, PMID 12110590
16. MAPK14 up-regulates the activity of ATF2 by phosphorylation at Ser90. PMID 10085140
17. MAPK14 up-regulates the activity of ATF6 by phosphorylation at Thr166. PMID 25135476
18. MAPK14 up-regulates BAZ1B by phosphorylation at Ser158. PMID 19776015
19. MAPK14 up-regulates CCND1 by phosphorylation. PMID 20626350
20. MAPK14 stabilizes CDKN1A by phosphorylation at Ser130. PMID 12058028
21. MAPK14 up-regulates CDKN1C by phosphorylation. PMID 22820251
22. MAPK14 up-regulates CFLAR by phosphorylation. PMID 19597496
23. MAPK14 up-regulates the activity of DDIT3 by phosphorylation at Ser82, Ser79. PMID 8650547
24. MAPK14 up-regulates the activity of DLX5 by phosphorylation at Ser34. PMID 18056716
25. MAPK14 up-regulates the activity of EEA1 by phosphorylation at Thr1392. PMID 16138080
26. MAPK14 up-regulates EEA1 by phosphorylation. PMID 16138080
27. MAPK14 up-regulates ELAVL1 by phosphorylation at Thr118. PMID 19528229
28. MAPK14 up-regulates ELK1 by phosphorylation at Ser389, Ser383. PMID 9130707, PMID 20727996, PMID 11145955
29. MAPK14 up-regulates ELK3 by phosphorylation at Ser357, Ser363. PMID 9130707
30. MAPK14 up-regulates EPS15 by phosphorylation at Ser796. PMID 24269888
31. MAPK14 up-regulates ESR1 by phosphorylation at Ser118, Thr311. PMID 15879307, PMID 12138194
32. MAPK14 up-regulates the activity of EZH2 by phosphorylation; target in SUZ12/EZH2. PMID 21902831
33. MAPK14 stabilizes FOXC1 by phosphorylation at Ser272, Ser241. PMID 31650548
34. MAPK14 up-regulates FOXO (protein family) by phosphorylation at Ser7. PMID 22128155
35. MAPK14 up-regulates FOXO3 by phosphorylation at Ser7. PMID 22128155
36. MAPK14 up-regulates GATA2 by phosphorylation. PMID 25056917
37. MAPK14 up-regulates the activity of GATA2 by phosphorylation. PMID 25056917
38. MAPK14 up-regulates HBP1 by phosphorylation at Ser402. PMID 14612426
39. MAPK14 up-regulates JUNB by phosphorylation at Ser79. PMID 15308641
40. MAPK14 up-regulates the activity of KAT5 by phosphorylation at Thr158. PMID 25544752
41. MAPK14 up-regulates KRT8 by phosphorylation at Ser74. PMID 11788583
42. MAPK14 up-regulates the activity of MAPKAPK2 by phosphorylation at Ser272, Thr25, Thr334, Thr222, Thr317, Thr206. PMID 14499342, PMID 8846784, PMID 7592979
43. MAPK14 up-regulates the activity of MAPKAPK3 by phosphorylation. PMID 11157753
44. MAPK14 up-regulates the activity of MAPKAPK5 by phosphorylation at Thr182. PMID 9628874
45. MAPK14 up-regulates MAPT by phosphorylation. PMID 20626350
46. MAPK14 up-regulates the activity of MEF2A by phosphorylation at Thr312. PMID 9858528
47. MAPK14 up-regulates MEF2A by phosphorylation at Thr319. PMID 9858528
48. MAPK14 up-regulates the activity of MEF2C by phosphorylation at Thr293, Thr300, Ser387. PMID 9858528, PMID 9069290, PMID 21902831
49. MAPK14 up-regulates the activity of MEF2D by phosphorylation. PMID 21902831, PMID 18026121
50. MAPK14 up-regulates the activity of MKNK1 by phosphorylation at Thr250. PMID 9155017, PMID 9155018
51. MAPK14 up-regulates MKNK1 by phosphorylation at Thr255. PMID 9155017
52. MAPK14 up-regulates MKNK2 by phosphorylation. PMID 9155017
53. MAPK14 up-regulates the activity of NCOA3 by phosphorylation at Ser867, Ser505, Ser543, Ser860. PMID 15383283
54. MAPK14 up-regulates NR3C1 by phosphorylation at Ser211. PMID 15817653, PMID 20660302
55. MAPK14 up-regulates PAK6 by phosphorylation at Ser165. PMID 15550393
56. MAPK14 up-regulates the activity of PIAS2 by phosphorylation at Ser116, Ser113. PMID 16713578
57. MAPK14 up-regulates the activity of PLA2G4A by phosphorylation at Ser505. PMID 8910365
58. MAPK14 up-regulates PPARGC1A by phosphorylation at Ser266, Thr299, Thr263. PMID 11741533
59. MAPK14 up-regulates the activity of Polycomb repressive complex 2 (complex) by phosphorylation. PMID 20887952
60. MAPK14 up-regulates RBSN by phosphorylation at Ser215. PMID 16138080
61. MAPK14 up-regulates RPS6KA4 by phosphorylation at Ser196, Thr568, Ser343, Ser360, Ser347. PMID 10806207, PMID 9792677
62. MAPK14 up-regulates the activity of RPS6KA5 by phosphorylation at Thr581, Ser360, Ser376. PMID 9687510, PMID 15568999
63. MAPK14 up-regulates the activity of RUNX2 by phosphorylation. PMID 20551513
64. MAPK14 up-regulates SIAH2 by phosphorylation. PMID 17003045
65. MAPK14 up-regulates SLC9A1 by phosphorylation at Ser726, Ser729, Ser723, Thr718. PMID 18701649, PMID 11604491
66. MAPK14 up-regulates the activity of SMAD3 by phosphorylation at Ser204, Ser208. PMID 14512875, PMID 15520018
67. MAPK14 up-regulates the activity of SMARCD3 by phosphorylation. PMID 21902831
68. MAPK14 up-regulates the activity of SP7 by phosphorylation. PMID 20682789
69. MAPK14 up-regulates the activity of STAT1 by phosphorylation at Ser727. PMID 17502367
70. MAPK14 up-regulates STAT3 by phosphorylation at Ser727. PMID 18691976, PMID 17502367
71. MAPK14 up-regulates STAT4 by phosphorylation at Ser721. PMID 17502367
72. MAPK14 up-regulates SUZ12/EZH2 (complex) by phosphorylation. PMID 21902831
73. MAPK14 up-regulates the activity of TCF3 by phosphorylation at Ser139. PMID 15719023
74. MAPK14 up-regulates TP53 by phosphorylation at Ser15, Ser33. PMID 11258706, PMID 22975381, PMID 17535811
75. MAPK14 stabilizes TP53 by phosphorylation at Ser15. PMID 10781582
76. MAPK14 up-regulates the activity of TP53 by phosphorylation at Ser15, Ser46, Ser392, Ser33. PMID 10581258, PMID 10747897, PMID 17535811, PMID 15642743
77. MAPK14 up-regulates TWIST1 by phosphorylation at Ser68. PMID 21502402
78. MAPK14 up-regulates the activity of USF1 by phosphorylation at Thr153. PMID 19389701
79. MAPK14 up-regulates the activity of USP21 by phosphorylation at Ser538. PMID 28254948
80. MAPK14 up-regulates ZNHIT1 by phosphorylation at Thr103. PMID 20473270, PMID 17380123
81. MAPK14 down-regulates the activity of BCL2 by phosphorylation at Thr56, Ser87. PMID 16714293, PMID 19336399
82. MAPK14 destabilizes BCL2L11 by phosphorylation at Ser69. PMID 15486195
83. MAPK14 down-regulates CASP3 by phosphorylation at Ser150. PMID 14970175
84. MAPK14 down-regulates CASP8 by phosphorylation at Ser347. PMID 14970175
85. MAPK14 down-regulates the activity of CDC25C by phosphorylation at Ser216. PMID 9543386
86. MAPK14 destabilizes CDX2 by phosphorylation at Ser287, Ser295, Ser283, Ser291. PMID 16027724
87. MAPK14 down-regulates the activity of EEF2K by phosphorylation at Ser396. PMID 12171600
88. MAPK14 down-regulates EGFR by phosphorylation. PMID 16932740
89. MAPK14 down-regulates the activity of EIF4EBP1 by phosphorylation at Thr46, Ser65, Thr37. PMID 11777913
90. MAPK14 destabilizes EZH2 by phosphorylation at Thr367. PMID 28067271
91. MAPK14 down-regulates F3 by phosphorylation at Ser290. PMID 23195225
92. MAPK14 down-regulates FGFR1 by phosphorylation at Ser777. PMID 20626350
93. MAPK14 destabilizes GLI1 by phosphorylation at Ser937, Ser982, Ser941. PMID 38307877
94. MAPK14 down-regulates GSK3B by phosphorylation at Ser389. PMID 18451303, PMID 17726008
95. MAPK14 down-regulates the activity of KHSRP by phosphorylation at Thr692. PMID 16364914
96. MAPK14 down-regulates MAP3K11 by phosphorylation. PMID 20626350
97. MAPK14 down-regulates MAX by phosphorylation. PMID 7479834
98. MAPK14 down-regulates NFATC1 by phosphorylation at Ser172. PMID 10652349
99. MAPK14 down-regulates the activity of NFATC4 by phosphorylation at Ser170, Ser168. PMID 11997522
100. MAPK14 down-regulates PIP4K2B by phosphorylation at Ser326. PMID 16949365
101. MAPK14 down-regulates the activity of PTPN7 by phosphorylation at Thr66, Ser93. PMID 10206983
102. MAPK14 down-regulates RB1 by phosphorylation at Ser567. PMID 20871633
103. MAPK14 destabilizes RBPJ by phosphorylation at Thr339. PMID 22302987
104. MAPK14 down-regulates the activity of SNX27 by phosphorylation at Ser51. PMID 33605979
105. MAPK14 down-regulates the activity of TAB1 by phosphorylation at Ser423, Ser438, Thr431. PMID 19393267, PMID 14592977
106. MAPK14 down-regulates the activity of TP53BP1 by phosphorylation at Thr1609. PMID 24703952
107. MAPK14 destabilizes TP63 by phosphorylation at Ser310, Ser301. PMID 30301786
108. MAPK14 down-regulates the activity of ZAP70 by phosphorylation at Thr293. PMID 29440413
109. MAPK14 down-regulates the activity of ZFP36 by phosphorylation. PMID 25815583
110. MAPK14 acts, with unknown effect, on EWSR1 by phosphorylation at Thr79. PMID 19076070
111. MAPK14 acts, with unknown effect, on H3-3A by phosphorylation. PMID 10806218
112. MAPK14 acts, with unknown effect, on H3C1 by phosphorylation at Ser11. PMID 20626350
113. MAPK14 acts, with unknown effect, on Histone H3 (protein family) by phosphorylation. PMID 10806218
114. MAPK14 acts, with unknown effect, on JDP2 by phosphorylation at Thr148. PMID 12225289
115. MAPK14 acts, with unknown effect, on MEF2A by phosphorylation at Ser453, Ser408. PMID 12586839
116. MAPK14 acts, with unknown effect, on PXN by phosphorylation at Ser85. PMID 14970194
117. MAPK14 increases the expression of COL1A1 by transcriptional regulation (indirect). PMID 22298955
118. MAPK14 up-regulates Fibrosis (phenotype) by transcriptional regulation (indirect). PMID 11904165
119. MAPK14 increases the expression of HBA1 by transcriptional regulation (indirect). PMID 20162623
120. MAPK14 increases the expression of HBB by transcriptional regulation (indirect). PMID 20162623
121. MAPK14 increases the expression of JUNB by transcriptional regulation (indirect). PMID 10330170
122. MAPK14 represses the expression of CCND1 by transcriptional regulation (indirect). PMID 8702807